Pathway figure: Introduction of pathways related to bone regeneration, like WNT signaling pathway
Paper: Application of dental pulp stem cells for bone regeneration. Ye Liu, et al. Front Med (Lausanne). 2024;11(NA). PMC10938947, F2
Possible Homo sapiens genes, matched automatically to the figure's text: LRP5, LRP6, APC, MSC

Caption: Introduction of pathways related to bone regeneration, like WNT signaling pathway. (A) IHH binds to Smoothened homolog (SMO) to activate GLI2 activator (GLI2A) and to prevent the cleavage of GLI3-to-GLI3 repressor (GLI3R), thus leading to the formation of osteocytes. (B) Hydrolysis of Notch proteins is achieved by Notch binding to JAG or DLL, followed by Notch intracellular structural domain (NCID) binding to EGF repeats present in the ligand to affect the expression of downstream target genes, including the split hairy enhancer (Hes) and Hes associated with the YRPW motif (Hey). Hes1 and Hey1 prevent osteoblast differentiation and maturation and promote bone resorption by inhibiting Runx2 activity, where the expression of Hes1 appears to be a key determinant of bone mass. (C) The FGF pathway activation begins with FGF binding to FGFR, with subsequent phosphorylation of tyrosine residues in the intracellular domain of FGFR, recruitment of various substrates, and activation of downstream pathways. This ultimately leads to cell proliferation, differentiation, and apoptosis
